Arrhythmogenic right ventricular cardiomyopathy
KEGG reference pathway map05412
Class: Human Diseases > Cardiovascular disease

Arrhythmogenic right ventricular cardiomyopathy (ARVC) is an inherited heart muscle disease that may result in arrhythmia, heart failure, and sudden death. The hallmark pathological findings are progressive myocyte loss and fibrofatty replacement, with a predilection for the right ventricle. A number of genetic studies have identified mutations in various components of the cardiac desmosome that have important roles in the pathogenesis of ARVC. Disruption of desmosomal function by defective proteins might lead to death of myocytes under mechanical stress. The myocardial injury may be accompanied by inflammation. Since regeneration of cardiac myocytes is limited, repair by fibrofatty replacement occurs. Several studies have implicated that desmosome dysfunction results in the delocalization and nuclear translocation of plakoglobin. As a result, competition between plakoglobin and beta-catenin will lead to the inhibition of Wnt/beta-catenin signaling, resulting in a shift from a myocyte fate towards an adipocyte fate of cells. The ryanodine receptor plays a crucial part in electromechanical coupling by control of release of calcium from the sarcoplasmic reticulum into the cytosol. Therefore, defects in this receptor could result in an imbalance of calcium homeostasis that might trigger cell death.

[Interactions and regulation]
Key: -> activation, -| inhibition, => induced expression, =| repressed expression, --- binding, -+- dissociation, ..> indirect effect, -/- lost interaction, ... state change.
LAMA1_2 --- DAG1
DAG1 --- DAG1
SSPN --- the complex of SGCD + SGCG/SGCZ + SGCB + SGCA/SGCE
the complex of SGCD + SGCG/SGCZ + SGCB + SGCA/SGCE --- DAG1
DMD --- DAG1
CAV3 --- NOS1
NOS1 --- the complex of SNTA/SNTB + DTNA + DMD
Calcium cation -> RYR2
CDH2 --- CDH2
CTNNB1 -> TCF7 group (TCF7, TCF7L1, TCF7L2, LEF1)
JUP -> TCF7 group
DSC2 -/- DSC2
DSG2 -/- DSG2
DSC2 -/- DSG2
GJA1 --- GJA1
DSG2 -/- DSC2

[Orthologs on the map]
catenin beta 1 (CTNNB1, K02105): human CTNNB1
transcription factor 7 (TCF7, TCF-1, K02620): human TCF7
transcription factor 7-like 1 (TCF7L1, K04490): human TCF7L1
transcription factor 7-like 2 (TCF7L2, K04491): human TCF7L2
lymphoid enhancer-binding factor 1 (LEF1, K04492): human LEF1
voltage-dependent calcium channel L type alpha-1C (CACNA1C, CAV1.2, K04850): human CACNA1C
voltage-dependent calcium channel L type alpha-1D (CACNA1D, CAV1.3, K04851): human CACNA1D
voltage-dependent calcium channel L type alpha-1F (CACNA1F, CAV1.4, K04853): human CACNA1F
voltage-dependent calcium channel L type alpha-1S (CACNA1S, CAV1.1, K04857): human CACNA1S
voltage-dependent calcium channel alpha-2/delta-1 (CACNA2D1, K04858): human CACNA2D1
voltage-dependent calcium channel alpha-2/delta-2 (CACNA2D2, K04859): human CACNA2D2
voltage-dependent calcium channel alpha-2/delta-3 (CACNA2D3, K04860): human CACNA2D3
voltage-dependent calcium channel alpha-2/delta-4 (CACNA2D4, K04861): human CACNA2D4
voltage-dependent calcium channel beta-1 (CACNB1, K04862): human CACNB1
voltage-dependent calcium channel beta-2 (CACNB2, K04863): human CACNB2
voltage-dependent calcium channel beta-3 (CACNB3, K04864): human CACNB3
voltage-dependent calcium channel beta-4 (CACNB4, K04865): human CACNB4
voltage-dependent calcium channel gamma-1 (CACNG1, K04866): human CACNG1
voltage-dependent calcium channel gamma-2 (CACNG2, K04867): human CACNG2
voltage-dependent calcium channel gamma-3 (CACNG3, K04868): human CACNG3
voltage-dependent calcium channel gamma-4 (CACNG4, K04869): human CACNG4
voltage-dependent calcium channel gamma-5 (CACNG5, K04870): human CACNG5
voltage-dependent calcium channel gamma-6 (CACNG6, K04871): human CACNG6
voltage-dependent calcium channel gamma-7 (CACNG7, K04872): human CACNG7
voltage-dependent calcium channel gamma-8 (CACNG8, K04873): human CACNG8
ryanodine receptor 2 (RYR2, K04962): human RYR2
laminin, alpha 1/2 (LAMA1_2, K05637): human LAMA1, LAMA2
catenin alpha (CTNNA, K05691): human CTNNA1, CTNNA2, CTNNA3
actin beta/gamma 1 (ACTB_G1, K05692): human ACTB, ACTG1
integrin beta 1 (ITGB1, CD29, K05719): human ITGB1
solute carrier family 8 (sodium/calcium exchanger) (SLC8A, NCX, K05849): human SLC8A2, SLC8A1, SLC8A3
P-type Ca2+ transporter type 2A (ATP2A, K05853) [EC 7.2.2.10]: human ATP2A1, ATP2A2, ATP2A3
dystroglycan 1 (DAG1, K06265): human DAG1
integrin alpha 2B (ITGA2B, CD41, K06476): human ITGA2B
integrin alpha 1 (ITGA1, CD49a, K06480): human ITGA1
integrin alpha 2 (ITGA2, CD49b, K06481): human ITGA2
integrin alpha 3 (ITGA3, CD49c, K06482): human ITGA3
integrin alpha 4 (ITGA4, CD49d, K06483): human ITGA4
integrin alpha 5 (ITGA5, CD49e, K06484): human ITGA5
integrin alpha 6 (ITGA6, CD49f, K06485): human ITGA6
integrin alpha V (ITGAV, CD51, K06487): human ITGAV
integrin beta 3 (ITGB3, CD61, K06493): human ITGB3
integrin beta 4 (ITGB4, CD104, K06525): human ITGB4
integrin alpha 7 (ITGA7, K06583): human ITGA7
integrin alpha 8 (ITGA8, K06584): human ITGA8
integrin alpha 9 (ITGA9, K06585): human ITGA9
integrin alpha 10 (ITGA10, K06586): human 101060422, ITGA10
integrin alpha 11 (ITGA11, K06587): human ITGA11
integrin beta 5 (ITGB5, K06588): human ITGB5
integrin beta 6 (ITGB6, K06589): human ITGB6
integrin beta 7 (ITGB7, K06590): human ITGB7
integrin beta 8 (ITGB8, K06591): human ITGB8
cadherin 2, type 1, N-cadherin (CDH2, CDHN, K06736): human CDH2
gap junction alpha-1 protein (GJA1, CX43, K07372): human GJA1
desmoglein 2 (DSG2, K07597): human DSG2
desmocollin 2 (DSC2, K07601): human DSC2
desmin (DES, K07610): human DES
junction plakoglobin (JUP, PG, K10056): human JUP
dystrophin (DMD, K10366): human DMD
desmoplakin (DSP, K10381): human DSP
delta-sarcoglycan (SGCD, K12563): human SGCD
gamma-sarcoglycan (SGCG, K12564): human SGCG
alpha-sarcoglycan (SGCA, K12565): human SGCA
beta-sarcoglycan (SGCB, K12566): human SGCB
emerin (EMD, K12569): human EMD
lamin A/C (LMNA, K12641): human LMNA
plakophilin 2 (PKP2, K12642): human PKP2
caveolin 3 (CAV3, K12959): human CAV3
nitric-oxide synthase, brain (NOS1, K13240) [EC 1.14.13.39]: human NOS1
actinin alpha 2/3 (ACTN2_3, K21073): human ACTN2, ACTN3
sarcospan (SSPN, K22194): human SSPN
alpha-syntrophin (SNTA, K24063): human SNTA1
beta-syntrophin (SNTB, K24064): human SNTB1, SNTB2
dystrobrevin alpha (DTNA, K26998): human DTNA
epsilon-sarcoglycan (SGCE, K27061): human SGCE
zeta-sarcoglycan (SGCZ, K27062): human SGCZ

[Compounds]
Calcium cation (C00076)
Sodium cation (C01330)

[Diseases]
Arrhythmogenic right ventricular cardiomyopathy (H00293)

[Related pathways]
Cardiac muscle contraction (map04260)
Wnt signaling pathway (map04310)
ECM-receptor interaction (map04512)
Gap junction (map04540)

[References]
Herren T et al. Arrhythmogenic right ventricular cardiomyopathy/dysplasia: a not so rare "disease of the desmosome" with multiple clinical presentations. Clin Res Cardiol 98:141-58 (2009) doi:10.1007/s00392-009-0751-4
van Tintelen JP et al. Molecular genetics of arrhythmogenic right ventricular cardiomyopathy: emerging horizon? Curr Opin Cardiol 22:185-92 (2007) doi:10.1097/HCO.0b013e3280d942c4
Fatkin D and Graham RM. Molecular mechanisms of inherited cardiomyopathies. Physiol Rev 82:945-80 (2002) doi:10.1152/physrev.00012.2002
Franz WM et al. Cardiomyopathies: from genetics to the prospect of treatment. Lancet 358:1627-37 (2001) doi:10.1016/S0140-6736(01)06657-0
MacRae CA et al. Arrhythmogenic right ventricular cardiomyopathy: moving toward mechanism. J Clin Invest 116:1825-8 (2006) doi:10.1172/JCI29174
Awad MM et al. Mechanisms of disease: molecular genetics of arrhythmogenic right ventricular dysplasia/cardiomyopathy. Nat Clin Pract Cardiovasc Med 5:258-67 (2008) doi:10.1038/ncpcardio1182
Sen-Chowdhry S et al. Genetics of right ventricular cardiomyopathy. J Cardiovasc Electrophysiol 16:927-35 (2005) doi:10.1111/j.1540-8167.2005.40842.x
Ahmad F et al. The genetic basis for cardiac remodeling. Annu Rev Genomics Hum Genet 6:185-216 (2005) doi:10.1146/annurev.genom.6.080604.162132
PubMed ids linked to this entry: 11716909, 12270949, 16101641, 16124859, 16823481, 17413274, 18382419, 19205777
